L-histidine degradation into L-glutamate in Idiomarina loihiensis (strain ATCC BAA-735 / DSM 15497 / L2-TR)

Class: Amino-acid degradation

Sub-pathway: N-formimidoyl-L-glutamate from L-histidine
Step 1 of 3: Histidine ammonia-lyase, gene hutH (IL2450), UniProt Q5QV30, EC 4.3.1.3
  L-histidine = trans-urocanate + NH4(+) [RHEA:21232]
  Location: Cytoplasm
  Evidence for the pathway: by sequence model
Step 2 of 3: Urocanate hydratase, gene hutU (IL2451), UniProt Q5QV29, EC 4.2.1.49
  4-imidazolone-5-propanoate = trans-urocanate + H2O [RHEA:13101]
  Cofactors: NAD(+)
  Location: Cytoplasm
  Evidence for the pathway: by sequence model
Step 3 of 3: Imidazolonepropionase, gene hutI (IL2453), UniProt Q5QV40, EC 3.5.2.7
  4-imidazolone-5-propanoate + H2O = N-formimidoyl-L-glutamate [RHEA:23660]
  Cofactors: Zn(2+), Fe(3+)
  Location: Cytoplasm
  Function: Catalyzes the hydrolytic cleavage of the carbon-nitrogen bond in imidazolone-5-propanoate to yield N-formimidoyl-L-glutamate. It is the third step in the universal histidine degradation pathway.
  Evidence for the pathway: by sequence model
